Possible Homo sapiens genes, matched automatically to the figure's text: CDO1, CSAD, CYP7A1

Caption: Bile acid crosstalk with sulfur amino acid metabolism. Liver is the major organ for metabolism of sulfur amino acids (methionine, cysteine, taurine) and expresses high levels of sulfur amino acid synthesis and metabolising enzymes. Dietary intake, methionine (via transsulfuration pathway) and autophagy-mediated protein breakdown are major sources of cellular cysteine. Cysteine is the substrate for synthesis of the antioxidant glutathione (GSH). Cysteine conversion to taurine is a major cysteine elimination pathway and this process is catalysed by cysteine dioxygenase 1 (CDO1) and cysteine sulfinic acid decarboxylase (CSAD). Taurine is used in hepatocytes for bile acid conjugation. Bile acids activate farnesoid X receptor (FXR) to repress the expression of CDO1 and CSAD to inhibit taurine synthesis and at the same time repress cholesterol 7⍺-hydroxylase (CYP7A1) to inhibit bile acid synthesis. Therefore, FXR coordinates the synthesis of taurine with bile acids synthesis. FXR repression of cysteine catabolism helps preserve cellular cysteine availability for synthesis of GSH, which plays a key role in regulating cellular redox homeostasis and antioxidant defence against cellular oxidative stress
Paper: Bile acids regulation of cellular stress responses in liver physiology and diseases. Tiangang Li, et al. eGastroenterology. 2024 Jun 7;2(2). PMC11257078, F4
Pathway figure: Bile acid crosstalk with sulfur amino acid metabolism
